Reactions with no subsystem in Escherichia coli LF82
Subsystem of iLF82_1304, a genome-scale metabolic model of Escherichia coli LF82. It holds 24 reactions and 29 genes.

- D-Fructose 1,6-bisphosphate + Methylglyoxal => 6-deoxy-5-ketofructose 1-phosphate + Glyceraldehyde 3-phosphate in the cytosol. 6 deoxy 5 ketofructose 1 phosphate synthase 2 (from fdp) (EC 2.2.1.11), encoded by fbp2.
- ATP + Heptosyl-phospho-heptosyl-heptosyl-kdo2-lipidA => ADP + H+ + Phospho-heptosyl-phospho-heptosyl-heptosyl-kdo2-lipidA in the cytosol. LPS heptose kinase II (LPS core synthesis), encoded by rfaY.
- Galactosyl-glucosyl-inner core oligosaccharide lipid A + UDPglucose => Glucosyl-galactosyl-glucosyl-inner core oligosaccharide lipid A + H+ + UDP in the cytosol. Glucosyltransferase II (LPS core synthesis), encoded by rfaI.
- Glucosyl-galactosyl-glucosyl-inner core oligosaccharide lipid A + UDPglucose => Glucosyl-glucosyl-galactosyl-glucosyl-inner core oligosaccharide lipid A + H+ + UDP in the cytosol. Glucosyltransferase III (LPS core synthesis), encoded by LF82_560.
- NADP+ + D-Sorbitol 6-phosphate => H+ + NADPH + Sorbose 1-phosphate in the cytosol. L-sorbosone dehydrogenase, encoded by LF82_632.
- Aminoacetaldehyde + H2O + NAD+ => Glycine + 2 H+ + NADH in the cytosol. Aminoacetaldehyde oxidation, encoded by aldB.
- Glyoxylate + H2O + NAD+ => 2 H+ + NADH + Oxalate in the cytosol. Glyoxylate oxidase, encoded by aldB.
- 4-Aminobutanal + H2O + NADP+ => 4-Aminobutanoate + 2 H+ + NADPH in the cytosol. 4-Aminobutyraldehyde:NAD+ oxidoreductase (EC 1.2.1.3), encoded by aldB.
- D-Glyceraldehyde + H2O + NAD+ => (R)-Glycerate + 2 H+ + NADH in the cytosol. D-Glyceraldehyde dehydrogenase (EC 1.2.1.3), encoded by aldB.
- ATP + Nicotinate D-ribonucleoside => ADP + H+ + Nicotinate D-ribonucleotide in the cytosol. Nicotinate D-ribonucleotide synthase (ATP) (EC 2.7.1.173), encoded by LF82_624 or LF82_623 or LF82_626.
- 2-Octaprenyl-6-methoxy-1,4-benzoquinone + S-Adenosyl-L-methionine => 2-Octaprenyl-3-methyl-6-methoxy-1,4-benzoquinone + S-Adenosyl-L-homocysteine + H+ in the cytosol. URFGTT (EC 2.1.1.163, 2.1.1.201), encoded by ubiE.
- Arabino-3-hexulose-6-P => D-Fructose 6-phosphate in the cytosol. Arabino-3-hexulose-6-P Isomerase, encoded by LF82_319.
- H2O + NMN => Phosphate + N Ribosylnicotinamide in the cytosol. Nicotinamide ribonucleotide phosphohydrolase (EC 3.1.3.5, 3.1.3.-), encoded by LF82_624 or LF82_623 or LF82_626.
- CTP + Glycerol 3-phosphate + H+ => CDPglycerol C12H19N3O13P2 + Diphosphate in the cytosol. Glycerol-3-phosphate cytidylyltransferase (EC 2.7.7.39), encoded by LF82_472.
- (S)-3-Hydroxyisobutyryl-CoA + H2O => 3-Hydroxy-2-methylpropanoate + CoA + H+ in the cytosol. 3-hydroxyisobutyryl-CoA hydrolase (EC 3.1.2.4), encoded by LF82_709.
- FAD + L-Malate => FADH2 + Oxaloacetate in the cytosol. (S)-Malate:(acceptor) oxidoreductase (EC 1.1.5.4), encoded by mqo.
- Acetaldehyde + H2O + NAD+ => Acetate + 2 H+ + NADH in the cytosol. Aldehyde dehydrogenase (acetaldehyde, NAD) (EC 1.2.1.3, 1.2.1.5), encoded by aldB.
- H2O + Imidazole-4-acetaldehyde + NAD+ => 2 H+ + Imidazole-4-acetate + NADH in the cytosol. Imidazole acetaldeyde dehydrogenase (EC 1.2.1.3), encoded by aldB.
- 2-Demethylmenaquinone 8 + S-Adenosyl-L-methionine => S-Adenosyl-L-homocysteine + H+ + Menaquinone 8 in the cytosol. S-adenosylmethione:2-demethylmenaquinone methyltransferase, encoded by ubiE.
- Dihydrolipoamide C8H17NOS2 + NAD+ => H+ + Lipoamide C8H15NOS2 + NADH in the cytosol. Pyruvate dehydrogenase (dihydrolipoamide dehydrogenase) reversible (EC 1.8.1.4), encoded by LF82_642.
- Cellobiose [extracellular space] + Phosphoenolpyruvate [cytosol] => 6-Phospho-beta-D-glucosyl-(1,4)-D-glucose [cytosol] + Pyruvate [periplasm]. Cellobiose transport via PEP:Pyr PTS, encoded by LF82_257 or (chbA and LF82_256).
- L-Lysine => (3S)-3,6-Diaminohexanoate in the cytosol. Lysine 2,3-aminomutase (EC 5.4.3.2), encoded by yjeK.
- 2 GTP => Cyclic diguanosine monophosphate + 2 Diphosphate in the cytosol. Diguanylate cyclase, encoded by dgc6 or dgc1 or dgc2 or dgc7 or yedQ or dgc3 or dgc4 or dgc5.
- 2,3-dehydroadipyl-CoA + H2O => (3S)-3-Hydroxyadipyl-CoA in the cytosol. 2,3-dehydroadipyl-CoA hydratase (EC 4.2.1.17), encoded by fadB or fadJ.

Genes: fbp2, rfaY, rfaI, LF82_632, aldB, LF82_560, LF82_624, LF82_623, LF82_626, ubiE, LF82_319, LF82_472, LF82_709, mqo, LF82_642, LF82_257, chbA, LF82_256, yjeK, dgc6, dgc1, dgc2, dgc7, yedQ, dgc3, dgc4, dgc5, fadB, fadJ